Reaction catalysed:
- aclacinomycin N + O2 = aclacinomycin A + H2O2
Rhea reactions: aclacinomycin N + O2 = aclacinomycin A + H2O2 (RHEA:37423)
Cofactors recorded on its proteins: FAD (1)

Swiss-Prot proteins (1 in 1 organisms):
- Streptomyces galilaeus: aknOx (Q0PCD7)

This is EC 1.1.3.45, aclacinomycin-N oxidase.
Other names: aclacinomycin oxidoreductase; AknOx
Class: Oxidoreductases (EC 1.-.-.-) > Acting on the CH-OH group of donors (EC 1.1.-.-) > With oxygen as acceptor (EC 1.1.3.-)
Comments:
- This bifunctional enzyme is a secreted flavin-dependent enzyme that is involved in the modification of the terminal sugar residues in the biosynthesis of aclacinomycins.
- The enzyme utilizes the same active site to catalyze the oxidation of the rhodinose moiety of aclacinomycin N to the cinerulose A moiety of aclacinomycin A and the oxidation of the latter to the L-aculose moiety of aclacinomycin Y (cf. EC 1.3.3.14).
